Acid resistance mechanisms (SEED subsystem)

Functional roles, each with the reactions it catalyses.

Arginine decarboxylase (EC 4.1.1.19)
  L-Lysine + H+ => CO2 + Cadaverine (rxn00322)
  L-Arginine + H+ => CO2 + Agmatine (rxn00405)
Arginine decarboxylase, catabolic (EC 4.1.1.19)
  L-Arginine + H+ => CO2 + Agmatine (rxn00405)
Biosynthetic arginine decarboxylase (EC 4.1.1.19)
  L-Arginine + H+ => CO2 + Agmatine (rxn00405)
Glutaminase (EC 3.5.1.2)
  H2O + L-Glutamine => NH3 + L-Glutamate (rxn00189)
Glutamate decarboxylase (EC 4.1.1.15)
  L-Glutamate + H+ => CO2 + GABA (rxn00194)
Probable glutamate/gamma-aminobutyrate antiporter
  L-Glutamate [outside] + GABA [inside] <=> L-Glutamate [inside] + GABA [outside] (rxn10136)
Sodium/glutamine symporter glnT
  L-Glutamine [outside] + Na+ [outside] <=> L-Glutamine [inside] + Na+ [inside] (rxn05216)

Class: Stress Response > Acid stress